Curated chemical-gene interactions, Comparative Toxicogenomics Database
Organism: Bos taurus

The compound analog results in decreased activity of protein mutant form:
- RHO (PMID 8120004)

Compound: 9-cis-retinal (MeSH C031390)
